# 5'''-epimerase
KEGG ortholog K20588
Symbol: livN, parN
EC: 5.1.3.-

[Reactions catalysed]
  Paromomycin II <=> Paromomycin (R11286)
  5'''-epi-Lividomycin B <=> Lividomycin B (R11288)

[Pathways]
  Neomycin, kanamycin and gentamicin biosynthesis (map00524)
  Biosynthesis of secondary metabolites (map01110)

[Cross-references]
  COG: COG0535

[References]
  Clausnitzer D et al. The oxidoreductases LivQ and NeoQ are responsible for the different 6'-modifications in the aminoglycosides lividomycin and neomycin. J Appl Microbiol 111:642-51 (2011) doi:10.1111/j.1365-2672.2011.05082.x
  Arya DP (ed). Aminoglycoside antibiotics: From chemical biology to drug discovery Wiley-Interscience (2007)
